Curated chemical-gene interactions, Comparative Toxicogenomics Database
Organism: Homo sapiens

The compound results in increased expression of mRNA:
- TH (PMID 20196486)

The compound results in increased expression of protein:
- TH (PMID 20196486)

Interactions in context:
- the compound binds to and results in decreased activity of CA1 protein (PMID 17826101)
- the compound binds to and results in decreased activity of CA2 protein (PMID 17826101)
- the compound binds to and results in decreased activity of CA3 protein (PMID 17826101)

Compound: Zonisamide (MeSH D000078305)
